Bile Acids and Salts
Canis, Comparative Toxicogenomics Database, MeSH D001647

Bile Acids and Salts results in increased activity of protein:
- MPO (PMID 11346197)
